Curated chemical-gene interactions, Comparative Toxicogenomics Database
Organism: Homo sapiens

Interactions in context:
- the compound binds to and results in decreased activity of CYP1B1 protein (PMID 19563207)

Compound: 1-(1-propynyl)pyrene (MeSH C402363)
